Caption: A) Ligation of T-cell PD-1 by tumor B7-H1 results in the downregulation of T-cell effector functions that destroy tumor tissue. B) Blockade of this pathway by anti-PD-1 antibodies prevents this downregulation, and allows T cells to maintain their antitumor functionality and ability to mediate tumor cell death.
Paper: Antagonist Antibodies to PD-1 and B7-H1 (PD-L1) in the Treatment of Advanced Human Cancer. Mario Sznol, et al. Clin Cancer Res. ;19(5):1021-1034. PMC3702373, F2
Pathway figure: Antagonist Antibodies to PD-1 and B7-H1 (PD-L1) in the Treatment of Advanced Human Cancer
